H 1356
Rattus norvegicus, Comparative Toxicogenomics Database, MeSH C411572

Interactions in context:
- H 1356 inhibits the reaction [IGF1 protein results in increased expression of GPER1 protein] (PMID 33035625)
- H 1356 inhibits the reaction [IGF1 inhibits the reaction [1-Methyl-4-phenylpyridinium results in increased expression of NOS2 mRNA]] (PMID 33035625)
- H 1356 inhibits the reaction [IGF1 inhibits the reaction [1-Methyl-4-phenylpyridinium results in increased expression of PTGS2 mRNA]] (PMID 33035625)
- H 1356 inhibits the reaction [IGF1 inhibits the reaction [1-Methyl-4-phenylpyridinium results in increased expression of PTGS2 protein]] (PMID 33035625)
- H 1356 inhibits the reaction [IGF1 protein inhibits the reaction [1-Methyl-4-phenylpyridinium results in increased phosphorylation of MAPK11 protein]] (PMID 33035625)
- H 1356 inhibits the reaction [IGF1 protein inhibits the reaction [1-Methyl-4-phenylpyridinium results in increased phosphorylation of MAPK12 protein]] (PMID 33035625)
- H 1356 inhibits the reaction [IGF1 protein inhibits the reaction [1-Methyl-4-phenylpyridinium results in increased phosphorylation of MAPK13 protein]] (PMID 33035625)
- H 1356 inhibits the reaction [IGF1 protein inhibits the reaction [1-Methyl-4-phenylpyridinium results in increased phosphorylation of MAPK14 protein]] (PMID 33035625)
- H 1356 inhibits the reaction [IGF1 protein inhibits the reaction [1-Methyl-4-phenylpyridinium results in increased phosphorylation of MAPK8 protein]] (PMID 33035625)
- H 1356 inhibits the reaction [IGF1 protein inhibits the reaction [1-Methyl-4-phenylpyridinium results in increased phosphorylation of NFKBIA protein]] (PMID 33035625)
